Ortholog: sorting nexin-29
KEGG ortholog K17935
Symbol: SNX29

Functional classification:
- KEGG Orthology (KO) > Brite Hierarchies > Protein families: signaling and cellular processes > Domain-containing proteins not elsewhere classified
- Domain-containing proteins not elsewhere classified > Phox homology (PX) domain-containing proteins > Sorting nexins

Genes in model organisms:
- Homo sapiens (human): SNX29
- Mus musculus (house mouse): Snx29
- Drosophila melanogaster (fruit fly): CG5439
- Rattus norvegicus (rat): Snx29
- Danio rerio (zebrafish): snx29

Cross-references:
- COG: COG5391

References:
- Seet LF and Hong W. The Phox (PX) domain proteins and membrane traffic. Biochim Biophys Acta 1761:878-96 (2006) doi:10.1016/j.bbalip.2006.04.011
